Caption: Methotrexate action mechanism. Left panel represents the intervention of MTX in de novo pyrimidine synthesis, folate, and methionine pathways by the inhibition of key enzymes. Right panel shows the effect of MTX in de novo purine synthesis and adenosine pathway by ATIC inhibition. 5-MTHF: 5-methyltetrahydrofolate; 5,10-MTHF: 5,10-methylenetetrahydrofolate; ABC: ATP-binding cassette; ADORA: adenosine receptor; AICAR: 5-aminoimidazole-4-carboxamide ribonucleotide; AMP: adenosine monophosphate; ATIC: 5-aminoimidazole-4-carboxamide ribonucleotide formyltransferase; ATP: adenosine triphosphate; DHF: dihydrofolate; dTMP: deoxythymidine monophosphate; dUMP: deoxyuridine monophosphate; FAICAR: 5-formamidoimidazole-4-carboxamide ribonucleotide; IMP: inosine monophosphate; MTHFR: methylenetetrahydrofolate reductase; MTX: methotrexate; MTXPG: methotrexate polyglutamate; SLC: solute carrier; THF: tetrahydrofolate.
Paper: Prediction of Methotrexate Clinical Response in Portuguese Rheumatoid Arthritis Patients: Implication of MTHFR rs1801133 and ATIC rs4673993 Polymorphisms. Aurea Lima, et al. Biomed Res Int. 2014;2014:368681. PMC4055378, F1
Pathway figure: Methotrexate action mechanism
